Reaction catalysed:
- phosphonate(out) + ATP + H2O = phosphonate(in) + ADP + phosphate + H(+)
Rhea reactions: phosphonate(out) + ATP + H2O = phosphonate(in) + ADP + phosphate + H(+) (RHEA:18065)

Swiss-Prot proteins (132 in 108 organisms):
- Agrobacterium fabrum (strain C58 / ATCC 33970) (Agrobacterium tumefaciens (strain C58)): phnC (Q8UIW7)
- Albidiferax ferrireducens (strain ATCC BAA-621 / DSM 15236 / T118) (Rhodoferax ferrireducens): phnC1 (Q222W0), phnC2 (Q21Y06)
- Alcaligenes faecalis: phnC (Q6WB63)
- Anaeromyxobacter dehalogenans (strain 2CP-C): phnC (Q2IN45)
- Bacillus anthracis: phnC (Q81Y10)
- Bacillus cereus (strain ATCC 10987 / NRS 248): phnC (Q733D6)
- Bacillus cereus (strain ATCC 14579 / DSM 31 / CCUG 7414 / JCM 2152 / NBRC 15305 / NCIMB 9373 / NCTC 2599 / NRRL B-3711): phnC (Q81A96)
- Bacillus cereus (strain ZK / E33L): phnC (Q637E2)
- Bacillus thuringiensis subsp. konkukian (strain 97-27): phnC (Q6HFB5)
- Bdellovibrio bacteriovorus (strain ATCC 15356 / DSM 50701 / NCIMB 9529 / HD100): phnC (Q6MIP7)
- Bordetella bronchiseptica (strain ATCC BAA-588 / NCTC 13252 / RB50) (Alcaligenes bronchisepticus): phnC (Q7WNT8)
- Bordetella parapertussis (strain 12822 / ATCC BAA-587 / NCTC 13253): phnC (Q7W148)
- Bradyrhizobium diazoefficiens (strain JCM 10833 / BCRC 13528 / IAM 13628 / NBRC 14792 / USDA 110): phnC (Q89C51)
- Burkholderia mallei (strain ATCC 23344): phnC (Q62H59)
- Burkholderia pseudomallei (strain 1710b): phnC (Q3JNY2)
- Burkholderia pseudomallei (strain K96243): phnC (Q63R24)
- Caulobacter vibrioides (strain ATCC 19089 / CIP 103742 / CB 15) (Caulobacter crescentus): phnC (Q9AB70)
- Chromohalobacter israelensis (strain ATCC BAA-138 / DSM 3043 / CIP 106854 / NCIMB 13768 / 1H11) (Chromohalobacter salexigens): phnC (Q1R0Z6)
- Corynebacterium glutamicum (strain ATCC 13032 / DSM 20300 / JCM 1318 / BCRC 11384 / CCUG 27702 / LMG 3730 / NBRC 12168 / NCIMB 10025 / NRRL B-2784 / 534): phnC (Q8NQH4)
- Cupriavidus metallidurans (strain ATCC 43123 / DSM 2839 / NBRC 102507 / CH34) (Ralstonia metallidurans): phnC1 (Q1LQB5), phnC2 (Q1LJ08)
- Cupriavidus necator (strain ATCC 17699 / DSM 428 / KCTC 22496 / NCIMB 10442 / H16 / Stanier 337) (Ralstonia eutropha): phnC1 (Q0K4I1), phnC2 (Q0K1N8)
- Cupriavidus pinatubonensis (strain JMP 134 / LMG 1197) (Cupriavidus necator (strain JMP 134)): phnC (Q46TK4)
- Dechloromonas aromatica (strain RCB): phnC (Q47F10)
- Escherichia coli (strain K12): phnC (P16677)
- Escherichia coli (strain UTI89 / UPEC): phnC (Q1R3F6)
- Escherichia coli O157:H7: phnC (Q8XDV7)
- Escherichia coli O6:H1 (strain CFT073 / ATCC 700928 / UPEC): phnC (Q8FAV1)
- Escherichia coli O6:K15:H31 (strain 536 / UPEC): phnC (Q0T9T7)
- Frankia casuarinae (strain DSM 45818 / CECT 9043 / HFP020203 / CcI3): phnC (Q2JB14)
- Fusobacterium nucleatum subsp. nucleatum (strain ATCC 25586 / DSM 15643 / BCRC 10681 / CIP 101130 / JCM 8532 / KCTC 2640 / LMG 13131 / VPI 4355): phnC (Q8REG7)
- Halalkalibacterium halodurans (strain ATCC BAA-125 / DSM 18197 / FERM 7344 / JCM 9153 / C-125) (Bacillus halodurans): phnC1 (Q9KFN9), phnC2 (Q9KFL0), phnC3 (Q9K8N1)
- Haloarcula marismortui (strain ATCC 43049 / DSM 3752 / JCM 8966 / VKM B-1809) (Halobacterium marismortui): phnC1 (Q5V6B8), phnC2 (Q5UW69)
- Halobacterium salinarum (strain ATCC 700922 / JCM 11081 / NRC-1) (Halobacterium halobium): phnC (Q9HNI8)
- Haloquadratum walsbyi (strain DSM 16790 / HBSQ001): phnC1 (Q18KE1), phnC2 (Q18H36)
- Hydrogenovibrio crunogenus (strain DSM 25203 / XCL-2) (Thiomicrospira crunogena): phnC (Q31DV4)
- Hyphomonas neptunium (strain ATCC 15444): phnC (Q0BZD8)
- Lacticaseibacillus paracasei (strain ATCC 334 / BCRC 17002 / CCUG 31169 / CIP 107868 / KCTC 3260 / NRRL B-441) (Lactobacillus paracasei): phnC (Q035E0)
- Lactiplantibacillus plantarum (strain ATCC BAA-793 / NCIMB 8826 / WCFS1) (Lactobacillus plantarum): phnC (Q88YN5)
- Lactobacillus acidophilus (strain ATCC 700396 / NCK56 / N2 / NCFM): phnC (Q5FMM1)
- Lactobacillus delbrueckii subsp. bulgaricus (strain ATCC 11842 / DSM 20081 / BCRC 10696 / JCM 1002 / NBRC 13953 / NCIMB 11778 / NCTC 12712 / WDCM 00102 / Lb 14): phnC (Q1GC08)
- Lactobacillus delbrueckii subsp. bulgaricus (strain ATCC BAA-365 / Lb-18): phnC (Q04CG8)
- Lactobacillus gasseri (strain ATCC 33323 / DSM 20243 / BCRC 14619 / CIP 102991 / JCM 1131 / KCTC 3163 / NCIMB 11718 / NCTC 13722 / AM63): phnC (Q046T0)
- Lactobacillus johnsonii (strain CNCM I-12250 / La1 / NCC 533): phnC (Q74LQ3)
- Lactococcus lactis subsp. cremoris (strain SK11): phnC (Q032D0)
- Lactococcus lactis subsp. lactis (strain IL1403) (Streptococcus lactis): phnC (Q9CIQ6)
- Maricaulis maris (strain MCS10) (Caulobacter maris): phnC (Q0ASQ1)
- Mesoplasma florum (strain ATCC 33453 / NBRC 100688 / NCTC 11704 / L1) (Acholeplasma florum): phnC (Q6F0P3)
- Mesorhizobium japonicum (strain LMG 29417 / CECT 9101 / MAFF 303099) (Mesorhizobium loti (strain MAFF 303099)): phnC (Q98GF5)
- Mycoplasma capricolum subsp. capricolum (strain California kid / ATCC 27343 / NCTC 10154): phnC (Q2SR40)
- Mycoplasma mycoides subsp. mycoides SC (strain CCUG 32753 / NCTC 10114 / PG1): phnC (Q6MUF4)
- Natronomonas pharaonis (strain ATCC 35678 / DSM 2160 / CIP 103997 / JCM 8858 / NBRC 14720 / NCIMB 2260 / Gabara) (Halobacterium pharaonis): phnC1 (Q3ISC1), phnC2 (Q3IM24)
- Nitratidesulfovibrio vulgaris (strain ATCC 29579 / DSM 644 / CCUG 34227 / NCIMB 8303 / VKM B-1760 / Hildenborough) (Desulfovibrio vulgaris): phnC (Q72AQ6)
- Nocardia farcinica (strain IFM 10152): phnC (Q5YTW4)
- Nostoc sp. (strain PCC 7120 / SAG 25.82 / UTEX 2576): phnC1 (Q8YUV1), phnC2 (Q8YUI9), phnC3 (Q8YK28)
- Oceanobacillus iheyensis (strain DSM 14371 / CIP 107618 / JCM 11309 / KCTC 3954 / HTE831): phnC1 (Q8ESM5), phnC2 (Q8CUY0)
- Oleidesulfovibrio alaskensis (strain ATCC BAA-1058 / DSM 17464 / G20) (Desulfovibrio alaskensis): phnC (Q30W28)
- Paraburkholderia xenovorans (strain LB400): phnC (Q13LC4)
- Polaromonas sp. (strain JS666 / ATCC BAA-500): phnC (Q12BC9)
- Pseudomonas aeruginosa (strain ATCC 15692 / DSM 22644 / CIP 104116 / JCM 14847 / LMG 12228 / 1C / PRS 101 / PAO1): phnC1 (Q9HYT0), phnC2 (Q9HYL7)
- Pseudomonas aeruginosa (strain UCBPP-PA14): phnC1 (Q02QM1), phnC2 (Q02QE8)
- Pseudomonas entomophila (strain DSM 28517 / CCUG 61470 / CECT 7985 / L48): phnC (Q1IEK7)
- Pseudomonas fluorescens (strain Pf0-1): phnC (Q3KDI1)
- Pseudomonas putida (strain ATCC 47054 / DSM 6125 / CFBP 8728 / NCIMB 11950 / KT2440): phnC (Q88PM5)
- Pseudomonas savastanoi pv. phaseolicola (strain 1448A / Race 6) (Pseudomonas syringae pv. phaseolicola (strain 1448A / Race 6)): phnC1 (Q48NM1), phnC2 (Q48HL2)
- Pseudomonas syringae pv. syringae (strain B728a): phnC1 (Q4ZYK8), phnC2 (Q4ZU82)
- Pseudomonas syringae pv. tomato (strain ATCC BAA-871 / DC3000): phnC1 (Q889G0), phnC2 (Q882S0)
- Rhizobium etli (strain ATCC 51251 / DSM 11541 / JCM 21823 / NBRC 15573 / CFN 42): phnC (Q2KDV1)
- Rhizobium johnstonii (strain DSM 114642 / LMG 32736 / 3841) (Rhizobium leguminosarum bv. viciae): phnC (Q1MMZ3)
- Rhizobium meliloti (strain 1021) (Ensifer meliloti) (Sinorhizobium meliloti): phnC (Q92V71)
- Rhodopseudomonas palustris (strain ATCC BAA-98 / CGA009): phnC1 (Q6NBX6), phnC2 (Q6NA00)
- Rhodopseudomonas palustris (strain BisA53): phnC1 (Q07PZ0), phnC2 (Q07LY2)
- Rhodopseudomonas palustris (strain BisB18): phnC1 (Q20ZP0), phnC2 (Q20Y31)
- Rhodopseudomonas palustris (strain BisB5): phnC (Q132E8)
- Rhodopseudomonas palustris (strain HaA2): phnC1 (Q2IYS5), phnC2 (Q2ISN3)
- Roseobacter denitrificans (strain ATCC 33942 / OCh 114) (Erythrobacter sp. (strain OCh 114)) (Roseobacter denitrificans): phnC1 (Q16BC5), phnC2 (Q166X0)
- Ruegeria pomeroyi (strain ATCC 700808 / DSM 15171 / DSS-3) (Silicibacter pomeroyi): phnC (Q5LVC2)
- Ruegeria sp. (strain TM1040) (Silicibacter sp.): phnC1 (Q1GMA8), phnC2 (Q1GKZ0)
- Shigella boydii serotype 4 (strain Sb227): phnC (Q31TP8)
- Shigella dysenteriae serotype 1 (strain Sd197): phnC (Q329I3)
- Shigella flexneri: phnC (Q83P97)
- Shigella flexneri serotype 5b (strain 8401): phnC (Q0SXV5)
- Shigella sonnei (strain Ss046): phnC (Q3YUN6)
- Shouchella clausii (strain KSM-K16) (Alkalihalobacillus clausii): phnC (Q5WIL7)
- Staphylococcus aureus (strain COL): phnC (Q5HJM6)
- Staphylococcus aureus (strain MRSA252): phnC (Q6GKG3)
- Staphylococcus aureus (strain MSSA476): phnC (Q6GCY2)
- Staphylococcus aureus (strain MW2): phnC (Q7A1Z1)
- Staphylococcus aureus (strain Mu50 / ATCC 700699): phnC (Q99X73)
- Staphylococcus aureus (strain N315): phnC (Q7A848)
- Staphylococcus aureus (strain NCTC 8325 / PS 47): phnC (Q2G1L8)
- Staphylococcus aureus (strain USA300): phnC (Q2FKB7)
- Staphylococcus aureus (strain bovine RF122 / ET3-1): phnC (Q2YUY7)
- Staphylococcus epidermidis (strain ATCC 12228 / FDA PCI 1200): phnC (Q8CMU4)
- Staphylococcus epidermidis (strain ATCC 35984 / DSM 28319 / BCRC 17069 / CCUG 31568 / BM 3577 / RP62A): phnC (Q5HKQ8)
- Staphylococcus haemolyticus (strain JCSC1435): phnC (Q4L9P7)
- Staphylococcus saprophyticus subsp. saprophyticus (strain ATCC 15305 / DSM 20229 / NCIMB 8711 / NCTC 7292 / S-41): phnC (Q49XC6)
- Stutzerimonas stutzeri (Pseudomonas stutzeri): phnC (Q6RCE0)
- Synechococcus sp. (strain CC9605): phnC (Q3AKM8)
- Synechococcus sp. (strain JA-2-3B'a(2-13)) (Cyanobacteria bacterium Yellowstone B-Prime): phnC1 (Q2JPW6), phnC2 (Q2JLH7)
- Thiobacillus denitrificans (strain ATCC 25259 / T1): phnC (Q3SGJ8)
- Treponema denticola (strain ATCC 35405 / DSM 14222 / CIP 103919 / JCM 8153 / KCTC 15104): phnC (Q73P71)
- Trichodesmium erythraeum (strain IMS101): phnC1 (Q119J0), phnC2 (Q10V16)
- Trichormus variabilis (strain ATCC 29413 / PCC 7937) (Anabaena variabilis): phnC (Q3MGT2)
- Wolinella succinogenes (strain ATCC 29543 / DSM 1740 / CCUG 13145 / JCM 31913 / LMG 7466 / NCTC 11488 / FDC 602W) (Vibrio succinogenes): phnC (Q7M8M4)
- Yersinia pestis: phnC (Q8ZGU5)
- Yersinia pestis bv. Antiqua (strain Antiqua): phnC (Q1C9L0)
- Yersinia pestis bv. Antiqua (strain Nepal516): phnC (Q1CFV9)
- Yersinia pseudotuberculosis serotype I (strain IP32953): phnC (Q66D26)

This is EC 7.3.2.2, ABC-type phosphonate transporter.
Other names: phosphonate-transporting ATPase
Class: Translocases (EC 7.-.-.-) > Catalysing the translocation of inorganic anions and their chelates (EC 7.3.-.-) > Linked to the hydrolysis of a nucleoside triphosphate (EC 7.3.2.-)
Comments:
- An ATP-binding cassette (ABC) type transporter, characterized by the presence of two similar ATP-binding domains/proteins and two integral membrane domains/proteins.
- The enzyme, found in bacteria, interacts with an extracytoplasmic substrate binding protein and mediates the import of phosphonate and organophosphate anions.
- Formerly EC 3.6.3.28.
